Organism: Homo sapiens
Source: CollecTRI2
Regulator class: candidate transcription cofactor
Content: signed links from curated resources and from text mining of abstracts (ExTRI2); counts in brackets are statements of an increase or a decrease

Activated targets (32):
- CD274 (CD274 molecule): ExTRI2 (4 up, 0 down); PMID 34346116
- RAD51 (RAD51 recombinase): ExTRI2; PMID 31126889
- MMP9 (matrix metallopeptidase 9): ExTRI2; PMID 29448097
- ACE2 (angiotensin converting enzyme 2): ExTRI2 (4 up, 0 down); PMID 33501440, 35027731
- CXCL8 (C-X-C motif chemokine ligand 8): ExTRI2; PMID 30938974
- CCL2 (C-C motif chemokine ligand 2): ExTRI2; PMID 29448097
- CCND1 (cyclin D1): ExTRI2 (2 up, 0 down); PMID 18406326, 10934046
- IL6 (interleukin 6): ExTRI2; PMID 29448097
- MAT1A (methionine adenosyltransferase 1A): ExTRI2; PMID 31658687
- GAD1 (glutamate decarboxylase 1): ExTRI2; PMID 21887291
- BIRC7 (baculoviral IAP repeat containing 7): ExTRI2; PMID 32928920
- TNF (tumor necrosis factor): ExTRI2; PMID 29448097
- MMP1 (matrix metallopeptidase 1): ExTRI2; PMID 25467295
- NAT1 (N-acetyltransferase 1): ExTRI2; PMID 8442668, 11470991
- CXCL10 (C-X-C motif chemokine ligand 10): ExTRI2; PMID 25467295
- XRCC5 (X-ray repair cross complementing 5): ExTRI2; PMID 31126889
- IL1B (interleukin 1 beta): ExTRI2; PMID 29448097
- CISH (cytokine inducible SH2 containing protein): ExTRI2; PMID 31875887, 25769527
- CXCL11 (C-X-C motif chemokine ligand 11): ExTRI2; PMID 25467295
- NOS2 (nitric oxide synthase 2): ExTRI2 (2 up, 0 down); PMID 24248598, 29448097
- CDKN1A (cyclin dependent kinase inhibitor 1A): ExTRI2 (2 up, 1 down); PMID 37059338, 28846108
- LIPE (lipase E, hormone sensitive type): ExTRI2; PMID 31121164
- LAMB3 (laminin subunit beta 3): ExTRI2; PMID 32398865
- IDO1 (indoleamine 2,3-dioxygenase 1): ExTRI2; PMID 31324754
- FABP4 (fatty acid binding protein 4): ExTRI2; PMID 38100998
- DHFR (dihydrofolate reductase): ExTRI2 (2 up, 0 down); PMID 10934046, 10965846
- SERPINE1 (serpin family E member 1): ExTRI2 (2 up, 0 down); PMID 26349765
- SREBF1 (sterol regulatory element binding transcription factor 1): ExTRI2; PMID 35694209
- CSF3 (colony stimulating factor 3): ExTRI2; PMID 30938974
- TYRP1 (tyrosinase related protein 1): ExTRI2; PMID 32151278
- PTGS2 (prostaglandin-endoperoxide synthase 2): ExTRI2; PMID 29448097
- CCNA2 (cyclin A2): ExTRI2 (8 up, 0 down); PMID 15548137, 14563639, 24319289, 10934046, 10965846, 17166848

Repressed targets (11):
- INS (insulin): ExTRI2; PMID 27008626
- HMOX1 (heme oxygenase 1): ExTRI2; PMID 24733848
- GCLC (glutamate-cysteine ligase catalytic subunit): ExTRI2; PMID 24733848
- NQO1 (NAD(P)H quinone dehydrogenase 1): ExTRI2; PMID 24733848
- TNFSF11 (TNF superfamily member 11): ExTRI2 (0 up, 2 down); PMID 34493364, 32550554
- PLIN1 (perilipin 1): ExTRI2; PMID 31121164
- NANOG (Nanog homeobox): ExTRI2 (0 up, 3 down); PMID 29505757
- ADIPOQ (adiponectin, C1Q and collagen domain containing): ExTRI2; PMID 19883376
- PPARG (peroxisome proliferator activated receptor gamma): ExTRI2 (0 up, 3 down); PMID 24194944, 19883376
- TNFRSF10B (TNF receptor superfamily member 10b): ExTRI2; PMID 36524823
- CFLAR (CASP8 and FADD like apoptosis regulator): ExTRI2; PMID 36414711

Targets with no sign in the literature, given a positive sign by the database's default rules (15):
- IL7R (interleukin 7 receptor): IntAct; PMID 23791182
- APOA1 (apolipoprotein A1): ExTRI2; PMID 25278768
- MCAM (melanoma cell adhesion molecule): ExTRI2; PMID 38100998
- MYC (MYC proto-oncogene, bHLH transcription factor): ExTRI2; PMID 36596519, 30080437
- MIR519C (microRNA 519c): ExTRI2; PMID 36793283
- BCL2 (BCL2 apoptosis regulator): IntAct; PMID 23791182
- IL17A (interleukin 17A): ExTRI2; PMID 24101376
- E2F1 (E2F transcription factor 1): ExTRI2; PMID 17111193
- RUNX2 (RUNX family transcription factor 2): ExTRI2; PMID 32550554, 34493364
- GPX8 (glutathione peroxidase 8 (putative)): ExTRI2; PMID 35978854
- SOCS3 (suppressor of cytokine signaling 3): ExTRI2; PMID 31875887
- BCL2L11 (BCL2 like 11): ExTRI2; PMID 24906137
- HYAL1 (hyaluronidase 1): ExTRI2; PMID 37296612
- SEMA3A (semaphorin 3A): ExTRI2; PMID 29180574
- RASGRP1 (RAS guanyl releasing protein 1): ExTRI2; PMID 32459053

Regulator: BRD2 (bromodomain containing 2)
